NRG2
Type: protein
Organism: Homo sapiens
Identifier: O14511
Protein name: Pro-neuregulin-2, membrane-bound isoform

Targets:
1. NRG2 up-regulates ERBB3 by binding. PMID 7514177
2. NRG2 up-regulates ERBB4 by binding. PMID 14967450, PMID 7477375